L-arabinose degradation via L-ribulose in Halalkalibacterium halodurans (strain ATCC BAA-125 / DSM 18197 / FERM 7344 / JCM 9153 / C-125) (Bacillus halodurans)

Class: Carbohydrate degradation

Sub-pathway: D-xylulose 5-phosphate from L-arabinose (bacterial route)
Step 1 of 3: L-arabinose isomerase, gene araA (BH1873), UniProt Q9KBQ2, EC 5.3.1.4
  beta-L-arabinopyranose = L-ribulose [RHEA:14821]
  Cofactors: Mn(2+)
  Evidence for the pathway: by sequence model
Step 2 of 3: Ribulokinase, gene araB (BH1872), UniProt Q9KBQ3, EC 2.7.1.16
  D-ribulose + ATP = D-ribulose 5-phosphate + ADP + H(+) [RHEA:17601]
  L-ribulose + ATP = L-ribulose 5-phosphate + ADP + H(+) [RHEA:22072]
  Evidence for the pathway: by sequence model
Step 3 of 3: L-ribulose-5-phosphate 4-epimerase, gene araD (BH1871), UniProt Q9KBQ4, EC 5.1.3.4
  L-ribulose 5-phosphate = D-xylulose 5-phosphate [RHEA:22368]
  Cofactors: Zn(2+)
  Function: Involved in the degradation of L-arabinose. Catalyzes the interconversion of L-ribulose 5-phosphate (LRu5P) and D-xylulose 5-phosphate (D-Xu5P) via a retroaldol/aldol mechanism (carbon-carbon bond cleavage analogous to a class II aldolase reaction).
  Evidence for the pathway: by similarity
